Reaction: Aromatic-Amino-Acids (MNXM491600) = H2O (WATER)
Not balanced or not checked.

The same reaction in each source database:
- ModelSEED: H2O = Aromatic-Amino-Acids

Names: CPA2; 3.4.17.15-RXN.c; carboxypeptidase A2
EC numbers: 3.4.17.15 (carboxypeptidase A2)
Source identifiers: ModelSEED rxn18068
MetaNetX MNXR174425
